Organism: Homo sapiens
Category: Drug Action

## Compounds and other labels in the diagram
Meperidine

Pathway: Meperidine Drug Metabolism Action Pathway (PW144578)